Relations of Homo sapiens RNU1-4 in Comparative Toxicogenomics Database, through Pathway Commons

RNU1-4 is affected by boron nitride [PMID 30644070]; chloropicrin [PMID 26352163]; doxorubicin [PMID 29803840]; leflunomide [PMID 28988120]; thapsigargin [PMID 29453283].